phosphatidylcholine biosynthesis IV

Organism: Arabidopsis thaliana
Source: AraCyc 15.0

Identifier: PWY4FS-4
Pathway class: Phosphatidylcholine Biosynthesis
Part of: superpathway of phosphatidylcholine biosynthesis
Evidence: experimental
References: PMID 7998981, 16666464, 16666397

Summary:
Phosphatidylcholine is one of the major constituents of membrane phospholipids (see superpathway of phospholipid biosynthesis II (plants)). The phosphatidylcholine biosynthetic pathways vary among different organisms. 

There are at least four alternative routes have been reported in plants. Two additional routes were reported in animals[PMID 438165] and bacteria[PMID 10858449].

1) The Kennedy pathway (phosphatidylcholine biosynthesis I) depends on choline kinase and on the availability of choline. 

2) The second pathway (phosphatidylcholine biosynthesis II) depends on three consecutive N-methylation steps that are carried out on phospho-bases, phosphoethanolamine, phospho-N-methylethanolamine, and phospho-N-dimethylethanolamine. 

3) The third pathway (phosphatidylcholine biosynthesis IV) depends on an initial N-methylation with phospho-base phosphoethanolamine, and followed by two downstream N-methylations on phosphatidyl-bases, phosphatidyl-N-methylethanolamine and phosphatidyl-N-dimethylethanolamine. In plants, phosphatidyl-N-methylethanolamine is believed to be derived from CDP-methylethanolamine, whereas in animals, it is a direct methylation product from phosphatidylethanolamine[PMID 438165]. 

4) The forth pathway (depicted here) depends on two N-methylations with phospho-base phosphoethanolamine and phospho-N-methylethanolamine, followed by a downstream N-methylation on phosphatidyl-base phosphatidyl-N-dimethylethanolamine.

Radio tracer experiments with crude cell extracts suggested such a pathway in carrot[PMID 16666464] and in olive[PMID 7998981].

Reactions in order:
1. S-adenosyl-L-methionine + O-phosphoethanolamine => H+ + S-adenosyl-L-homocysteine + N-methylethanolamine phosphate (EC 2.1.1.103; 2.1.1.103-RXN)
   enzyme: phosphoethanolamine N-methyltransferase, encoded by AT5G14430.1, AT5G06050.1, AT1G48600.2, AT1G04430.1, AT1G73600.2; evidence: computational
   enzyme: phosphoethanolamine N-methyltransferase, encoded by AT3G18000.1; evidence: computational, experimental, PMID 11115895
2. S-adenosyl-L-methionine + N-methylethanolamine phosphate => H+ + N-dimethylethanolamine phosphate + S-adenosyl-L-homocysteine (EC 2.1.1.103; RXN-5642)
   enzyme: phosphoethanolamine N-methyltransferase, encoded by AT3G18000.1; evidence: computational, experimental, PMID 11115895
   enzyme: phosphoethanolamine N-methyltransferase, encoded by AT1G73600.2, AT1G48600.2; evidence: computational
3. H+ + N-dimethylethanolamine phosphate + CTP => CDP-N-dimethylethanolamine + diphosphate (EC 2.7.7; RXN4FS-3)
   no enzyme is linked to this step in the database
4. CDP-N-dimethylethanolamine + a 1,2-diacyl-sn-glycerol => a phosphatidyl-N-dimethylethanolamine + CMP + H+ (EC 2.7.8; RXN4FS-4)
   no enzyme is linked to this step in the database
5. S-adenosyl-L-methionine + a phosphatidyl-N-dimethylethanolamine => a phosphatidylcholine + S-adenosyl-L-homocysteine + H+ (EC 2.1.1.71; RXN4FS-2)
   enzyme: phosphatidyl-N-dimethylethanolamine N-methyltransferase, encoded by AT1G80860.2; evidence: experimental, PMID 19366698
   enzyme: phosphatidyl-N-methylethanolamine N-methyltransferase, encoded by AT1G80860.1; evidence: computational

Genes (7): AT5G14430, AT5G06050, XPL1, PMEAMT, AT1G04430, AT1G73600, PLMT
